Pathway figure: TGFB signaling pathway mediates the effect of the GR signaling pathway in the TM
Paper: Glucocorticoid-Induced Ocular Hypertension and Glaucoma. Devon Hori Harvey, et al. Clin Ophthalmol. 2024;18(NA). PMC10878139, F5
Text mining of the figure suggests these Homo sapiens genes: TGFB2, SMAD2, SMAD3, SMAD4

Caption: The TGFβ signaling pathway mediates the effect of the GR signaling pathway in the TM. Glucocorticoids (GCs) induce the expression of TGFβ2 which activates the TGFβ signaling in the TM, and this process seems to be SMAD3 dependent
